Compound: Uvaricin
KEGG compound C08572

[Properties]
  Formula: C39H68O7
  Exact mass: 648.4965
  Mol weight: 648.95

[Classification]
  Lipids > PK  Polyketides > PK03 Annonaceae acetogenins
  Phytochemical compounds > Fatty acids related compounds > Fatty acids > Others

[Cross-references]
  CAS: 82064-83-3
  PubChem: 10765
  KNApSAcK: C00001330
  NIKKAJI: J168.827H
